Organism: Homo sapiens
Source: CORUM
Cell line: human CEM T cells, HeLa cells
Purification: western blot; Identification by mass spectrometry; flag tag
Reference: PMID 23752268

Subunits (2):
- SMN1 (survival of motor neuron 1, telomeric): Survival motor neuron protein
- HDAC11 (histone deacetylase 11): Histone deacetylase 11

Complex: HDAC11-SMN1 complex
HDAC11 is involved in mRNA splicing and functionally associates with the SMN complex. Downregulation of HDAC11 in T cells causes a functional U12-type splicing defect, resulting in mis-splicing of the ATXN10 gene. SMN1 is described as part of SMN sub-network (PMID: 23752268).
Functions: SMN complex; histone deacetylase binding; regulation of RNA splicing
Drugs: The CEM T cell line was used due to its relevance as a model in immune response, viral infection, and cancers, such as T- and B-cell malignancies, for which the HDAC inhibitor drugs vorinostat and romidepsin are currently being employed for treatment (PMID: 23752268).
